Ortholog: regulator of microtubule dynamics protein 3
KEGG ortholog K23293
Symbol: RMDN3, PTPIP51

Genes in model organisms
  Homo sapiens (human): RMDN3
  Mus musculus (house mouse): Rmdn3
  Rattus norvegicus (rat): Rmdn3
